CBX8: pathway-derived functional interactions
Reactome functional interaction network. Organism: Homo sapiens.

- CBX8 acts on [catalysis, shared input] SUMO1, UBE2I.
- CBX8 acts on [catalysis] CASP8AP2, CETN2, CTBP1, DNMT3A, HNRNPK, SUMO2, SUMO3.
- CBX8 inhibits (-) and is acted on by [activation, inhibition] KDM6B.
- CBX8 is acted on by [catalysis] MAPK11, MAPK14, MAPKAPK3.
- CBX8 is acted on by [expression control] CTBP2, SUZ12.
- CBX8 is functionally linked, without direction, to [same complex, shared input] H3-3A, H3C1, H3C15, H4C1.
- CBX8 is functionally linked, without direction, to [same complex] BMI1, CBX2, CBX4, PCGF2, PHC1, PHC2, PHC3, RING1, RNF2, SCMH1.